Pathway figure: Major branch point intermediates and products associated with and derived from the shikimate pathway by means of metabolic engineering
Paper: Metabolic Engineering of the Shikimate Pathway for Production of Aromatics and Derived Compounds—Present and Future Strain Construction Strategies. Nils J. H. Averesch, et al. Front Bioeng Biotechnol. 2018;6:32. PMC5879953, F1
